Organism: Homo sapiens
Assembly: Heterotrimer.

Components:
COL2A1 (Collagen alpha-1(II) chain, UniProt P02458), 1 copy
COL11A1 (Collagen alpha-1(XI) chain, UniProt P12107), 1 copy
COL11A2 (Collagen alpha-2(XI) chain, UniProt P13942), 1 copy

Evidence: biological system reconstruction evidence based on inference from background scientific knowledge used in manual assertion (ECO:0005547)
References: PMID 17876790, PMID 1916105

Complex: Collagen type XI trimer variant 1
Complex Portal accession: CPX-1750
Also called: Type XI collagen variant 1

Forms the fibrils of tendon, ligaments and bones, also present in skin. In bones the fibrils are mineralized with calcium hydroxyapatite. Located within heterotypic fibrils and might actually constitute the core of fibrils. May play an important role in fibrillogenesis by controlling lateral growth of collagen II fibrils.

Properties: Triple-helices consisting of about 1000 amino acids per chain forming a coiled coil structure. Each polypeptide forms a left-handed helix in which every third residue, glycine, comes into the center of the superhelix. Propeptides (telopeptides) at both ends of the molecular precursor undergo highly complex fibrillogenesis.

Gene Ontology: extracellular matrix structural constituent (GO:0005201); collagen type XI trimer (GO:0005592); extracellular matrix (GO:0031012)